Pathway figure: Leptin's roles in the endocardial cushion
Paper: Leptin affects endocardial cushion formation by modulating EMT and migration via Akt signaling cascades. Anjali K. Nath, et al. J Cell Biol. 2008 Apr 21;181(2):367-380. PMC2315681, F8
Automatic matches of the figure's words to Homo sapiens gene names (unchecked): CDH5, MMP14, MMP2
Automatic matches of the figure's words to Mus musculus gene names (unchecked): Cdh5, Mmp14, Mmp2

Caption: Summary of leptin's roles in the endocardial cushion. The spatiotemporal pattern of leptin and leptin receptor depicts a pathway by which myocardial-derived leptin ligand engages with endocardial leptin receptors to drive EMT and migration, which is consistent with the known cell-autonomous pathway of cardiac EMT. In an ex vivo functional assay, loss of leptin abrogates adhesion, EMT, cell survival, and migration, potentially via Akt. The leptin pathway is independent of the TGF-β/Snail-driven dissolution of VE-cadherin. Interestingly, the specific effector molecules disrupted by loss of leptin in the endocardial cushion are known mediators of adhesion, migration, and differentiation. Leptin's role in adhesion of endocardial cells may occur through αvβ3 integrin receptor, whereas leptin-driven proteolytic activity and invasion of mesenchymal cells may be mediated by MMP2. Furthermore, MMPs modulate growth factor release and receptor availability and may affect morphogen gradients across the cardiac jelly and, thus, signaling cascades. The potential branch points in the leptin signaling pathway and cross talks with other pathways remain to be uncovered. Ultimately, leptin signaling affects adhesion, EMT, cell survival, and migration within the embryonic heart.
